Organism: Homo sapiens

Complexes listed under this subunit:
1. [this subunit], UBA3 [PDB; PDB:1y8x]
2. [this subunit] x4, DCUN1D2 x4 [PDB; PDB:4gao]
3. [this subunit] x2, NAE1 x2, UBA3 x2 [PDB, hu.MAP3; PDB:1tt5]
4. HT_DM_Cluster209: [this subunit], SAE1, UBA2 [Compleat; PMID 22036573]

Subunit: UBE2M